Transcription response to APS of the JNK/MAPK (A), JAK/STAT (B), Toll and Imd (C) signaling pathway genes in the control and GagrRNAi females and males
The Lifespan of D. melanogaster Depends on the Function of the Gagr Gene, a Domesticated gag Gene of Drosophila LTR Retrotransposons. Yevgenia Balakireva, et al. Insects. 2024 Jan;15(1). PMC10816282, F6

Transcription response to APS of the JNK/MAPK (A), JAK/STAT (B), Toll and Imd (C) signaling pathway genes in the control and GagrRNAi females and males. Genes that changed transcription by more than 2 times are shown in red (increase) and blue (decrease). Genes that changed transcription significantly, but not more than 50%, are shown in pink or light blue; genes that did not change transcription are shown in black. The LFC values are shown in brackets

Candidate Homo sapiens genes, from OCR of the figure and alias matching: FAS, MMP1, WG
